Relations of Homo sapiens pregnenolone sulfate(1-) in HumanCyc, through Pathway Commons
Pathway Commons derived these pairs by rule from the database's reactions. Any PMIDs belong to those reactions, and may not test the pair.

pregnenolone sulfate(1-) is produced from 3'-phosphonato-5'-adenylyl sulfate(4-); pregnenolone.